Organism: Paramagnetospirillum magneticum (strain ATCC 700264 / AMB-1) (Magnetospirillum magneticum)

Sub-pathway: phosphatidylethanolamine from CDP-diacylglycerol
Step 2 of 2: Phosphatidylserine decarboxylase proenzyme, gene psd (amb0604), UniProt Q2W9R7, EC 4.1.1.65
  a 1,2-diacyl-sn-glycero-3-phospho-L-serine + H(+) = a 1,2-diacyl-sn-glycero-3-phosphoethanolamine + CO2 [RHEA:20828]
  Cofactors: pyruvate
  Location: Cell membrane; Peripheral membrane protein
  Evidence for the pathway: by sequence model

Pathway: phosphatidylethanolamine biosynthesis (phospholipid metabolism) in Paramagnetospirillum magneticum (strain ATCC 700264 / AMB-1) (Magnetospirillum magneticum).
